4alpha-formyl-stigmasta-7,24(241)-dien-3beta-ol (cpd23634) in ModelSEED biochemistry

formula C30H48O2, charge 0, mass 440.0; SMILES C/C=C(/CC[C@@H](C)[C@H]1CC[C@H]2C3=CC[C@H]4[C@H](C=O)[C@@H](O)CC[C@]4(C)[C@H]3CC[C@]12C)C(C)C; InChIKey YTPAERFJSRKUSQ-BBJFWFDQSA-N

Synonyms: (24Z)-3beta-hydroxy-5alpha-stigmasta-7,24(28)-diene-4alpha-carbaldehyde; (24Z)-4alpha-formyl-stigmasta-7,24(241)-dien-3beta-ol; (3beta,4alpha,5alpha,24Z)-3-hydroxystigmasta-7,24(28)-diene-4-carbaldehyde; 4alpha-formyl-stigmasta-7,24(24(1))-dien-3beta-ol

MetaCyc CPD-12912; ChEBI 142929

Formed in:
- NADH + O2 + H+ + 4alpha-hydroxymethyl-stigmasta-7,24(241)-dien-3beta-ol + FERRICYTOCHROME-B5 <=> 2 H2O + NAD + 4alpha-formyl-stigmasta-7,24(241)-dien-3beta-ol + FERROCYTOCHROME-B5 (rxn22247, EC 1.14.13.-)
- O2 + 2 H+ + 4alpha-hydroxymethyl-stigmasta-7,24(241)-dien-3beta-ol + 2 FERROCYTOCHROME-B5 <=> 2 H2O + 4alpha-formyl-stigmasta-7,24(241)-dien-3beta-ol + 2 FERRICYTOCHROME-B5 (rxn47499)
- O2 + 2 H+ + 4alpha-hydroxymethyl-stigmasta-7,24(241)-dien-3beta-ol + 2 Fe(II)-[cytochrome b5] <=> 2 H2O + 4alpha-formyl-stigmasta-7,24(241)-dien-3beta-ol + 2 Fe(III)-[cytochrome b5] (rxn54596)
Consumed in:
- NADH + O2 + 4alpha-formyl-stigmasta-7,24(241)-dien-3beta-ol + FERRICYTOCHROME-B5 <=> H2O + NAD + 4alpha-carboxy-stigmasta-7,24(241)-dien-3beta-ol + FERROCYTOCHROME-B5 (rxn22248, EC 1.14.13.-)
- O2 + H+ + 4alpha-formyl-stigmasta-7,24(241)-dien-3beta-ol + 2 FERROCYTOCHROME-B5 <=> H2O + 4alpha-carboxy-stigmasta-7,24(241)-dien-3beta-ol + 2 FERRICYTOCHROME-B5 (rxn41175)
- O2 + H+ + 4alpha-formyl-stigmasta-7,24(241)-dien-3beta-ol + 2 Fe(II)-[cytochrome b5] <=> H2O + 4alpha-carboxy-stigmasta-7,24(241)-dien-3beta-ol + 2 Fe(III)-[cytochrome b5] (rxn54597)